Organism: Mus musculus
Source: CellChatDB v2

Ligand -> receptor pairs (+ joins subunits):
Guca2a -> Gucy2c (secreted signaling; PMID 22384056)
Guca2b -> Gucy2c (secreted signaling; PMID 22384056)

Ligand-side genes: Guca2a (Guanylin); Guca2b (Guanylate cyclase activator 2B)
Receptor genes: Gucy2c (Guanylyl cyclase C)

Signalling family: GUCA signalling